nuclear receptor co-repressor 1
KEGG ortholog K04650
Symbol: NCOR1, N-CoR

Pathways:
- Endocrine resistance (map01522)
- TGF-beta signaling pathway (map04350)
- map04900 (map04900)
- Thyroid hormone signaling pathway (map04919)
- Transcriptional misregulation in cancer (map05202)

Functional classification:
- KEGG Orthology (KO) > Brite Hierarchies > Protein families: metabolism > Protein phosphatases and associated proteins
- KEGG Orthology (KO) > Brite Hierarchies > Protein families: genetic information processing > Chromosome and associated proteins
- Protein phosphatases and associated proteins > Protein serine/threonine phosphatases > Phosphoprotein phosphatases (PPPs) > Protein phosphatase-1 > PP1-interacting proteins (PIPs)
- Chromosome and associated proteins > Eukaryotic type > Histone modification proteins > HDAC complexes > SMART complex

Genes in model organisms:
- Homo sapiens (human): NCOR1
- Mus musculus (house mouse): Ncor1
- Drosophila melanogaster (fruit fly): Smr
- Rattus norvegicus (rat): Ncor1
- Danio rerio (zebrafish): ncor1

References:
- Wang J et al. ETO, fusion partner in t(8;21) acute myeloid leukemia, represses transcription by interaction with the human N-CoR/mSin3/HDAC1 complex. Proc Natl Acad Sci U S A 95:10860-5 (1998) PMID:9724795
- Hayakawa T and Nakayama J. Physiological roles of class I HDAC complex and histone demethylase. J Biomed Biotechnol 2011:129383 (2011) doi:10.1155/2011/129383
